An enzyme

[Reaction]
1-O-sinapoyl-beta-D-glucose + (S)-malate = D-glucose + sinapoyl-(S)-malate

[Reactions in KEGG]
1-O-Sinapoyl-beta-D-glucose + (S)-Malate <=> D-Glucose + Sinapoyl malate (R03323)

[Substrates]
1-O-sinapoyl-beta-D-glucose; (S)-malate

[Products]
D-glucose; sinapoyl-(S)-malate

[Pathways]
Phenylpropanoid biosynthesis (map00940)
Biosynthesis of secondary metabolites (map01110)

Name of this enzyme: sinapoylglucose---malate O-sinapoyltransferase
EC 2.3.1.92
Class: Transferases > Acyltransferases > Transferring groups other than aminoacyl groups
Systematic name: 1-O-sinapoyl-beta-D-glucose:(S)-malate O-sinapoyltransferase
Also called: 1-sinapoylglucose-L-malate sinapoyltransferase; sinapoylglucose:malate sinapoyltransferase

[Orthologs]
serine carboxypeptidase-like 8 (SCPL8, SNG1, K09757): Arabidopsis SNG1

[History]
EC 2.3.1.92 created 1986

[References]
Strack D. Development of 1-O-sinapoyl-beta-D-glucose: L-malate sinapoyltransferase activity in cotyledons of red radish (Raphanus sativus L. var. sativus). Planta 155:31-6 (1982) PMID:24271623
